Nlrc4-Casp8 inflammasome
Organism: Mus musculus
Source: CORUM 5.0

Subunits:
- Casp8
- Nlrc4
- Pycard